Curated chemical-gene interactions, Comparative Toxicogenomics Database
Organism: Mus musculus

Effects on cell and tissue processes:
- [Glyphosate affects fatty acid metabolic process] which results in decreased abundance of the compound, in Testis (PMID 37087751)

Compound: 16-hydroxyhexadecanoate (MeSH C474132)
